MNXR164296: corrinoid adenosyltransferase

Reaction: 2 an apo-["base-off/His-on" B12-enzyme] + 2 ATP + a reduced flavin + 2 cob(II)alamin-[CblC-CblD complex] = 2 a [cyanocobalamin reductase CblC] + 2 a [cobalamin trafficking protein CblD] + 2 triphosphate + an oxidized flavin + 2 adenosylcobalamin-[methylmalonyl-CoA mutase]
Not balanced or not checked.
EC numbers: 2.5.1.17 (corrinoid adenosyltransferase)

The same reaction in each source database:
- MetaCyc RXN-19368: 2 ATP + 2 cob(II)alamin-[CblC-CblD complex] + a [reduced flavoprotein] + 2 Apo-Base-off-His-on-Enzymes + 2 H+ => 2 Holo-Base-off-His-on-Enzymes + 2 triphosphate + an [oxidized flavoprotein] + 2 a [cyanocobalamin reductase CblC] + 2 a [cobalamin trafficking protein CblD]
